Lipid IV(A) biosynthesis in Delftia acidovorans (strain DSM 14801 / SPH-1)

Class: Glycolipid biosynthesis

Sub-pathway: lipid IV(A) from (3R)-3-hydroxytetradecanoyl-[acyl-carrier-protein] and UDP-N-acetyl-alpha-D-glucosamine
Step 2 of 6: UDP-3-O-acyl-N-acetylglucosamine deacetylase, gene lpxC (Daci_1476), UniProt A9BUL2, EC 3.5.1.108
  a UDP-3-O-[(3R)-3-hydroxyacyl]-N-acetyl-alpha-D-glucosamine + H2O = a UDP-3-O-[(3R)-3-hydroxyacyl]-alpha-D-glucosamine + acetate [RHEA:67816]
  Cofactors: Zn(2+)
  Evidence for the pathway: by sequence model
Step 6 of 6: Tetraacyldisaccharide 4'-kinase, gene lpxK (Daci_3570), UniProt A9BWI4, EC 2.7.1.130
  a lipid A disaccharide + ATP = a lipid IVA + ADP + H(+) [RHEA:67840]
  Evidence for the pathway: by sequence model
